POLR2D (polymerase (RNA) II (DNA directed) polypeptide D)
Signalling relations curated in SPIKE. Organism: Homo sapiens.

- Member of: RNA Polymerase II holoenzyme complex (unphosphoryl (complex); RNA Polymerase II holoenzyme complex (hypophosphor (complex); RNA polymerase II (complex)
- Interacts with: MED10 (Y2H) [PMID 17145710]; MED19 (Y2H) [PMID 17145710]; MED29 (Y2H) [PMID 17145710]; MED9 (Y2H) [PMID 17145710]; MED26 (Y2H) [PMID 17145710]